Candidate Homo sapiens genes, from OCR of the figure and alias matching: AGPAT2, AGPAT5, LPA, PGP, PGS1

Caption: Glycero-3-phosphate (G3P) is acylated to lysophosphatidic acid (LPA) and then to phosphatidic acid (PA). PA formation occurs on the outer face of the outer mitochondrial membrane (OM) and in the endoplasmic reticulum. PA is transferred from the outer to the inner mitochondrial membrane (IM) via the intermembrane space (IMS) and is converted to CL on the matrix face of the IM via the intermedates CDPdiacylglycerol (CDP-DG), phosphatidylglycerophosphate (PGP), and phosphatidylglycerol (PG). The final step of the pathway is the remodeling of nascent cardiolipin (CLn) to mature cardiolipin (CLm). Remodeling occurs in the outer leaflet of the inner membrane and requires disturbance of the bilayer packing order. Mammalian genes are shown for the enzymes of PA synthesis and yeast genes are shown for all other enzymes.
Paper: Biosynthesis, remodeling and turnover of mitochondrial cardiolipin. Michael Schlame, et al. Biochim Biophys Acta. ;1862(1):3-7. PMC5125896, Figure 1
Pathway figure: Biosynthesis, remodeling and turnover of mitochondrial cardiolipin
